MNXR103515: RE1525

Reaction: NADH (MNXM10) + 3-oxo-cis,cis-7,10-hexadecadienoyl-CoA (MNXM166235) + H(+) (MNXM1) = (3S)-3-hydroxy-cis,cis-palmito-7,10-dienoyl-CoA (MNXM733850) + NAD(+) (MNXM8)
Mass and charge balanced.

The same reaction in each source database:
- BiGG RE1525C (RE1525): H+ + Nicotinamide adenine dinucleotide - reduced + 3-oxo-cis,cis-7,10-hexadecadienoyl-CoA = Nicotinamide adenine dinucleotide + (3S)-3-hydroxy-cis,cis-palmito-7,10-dienoyl-CoA
- BiGG RE1525M (3-Hydroxyacyl Coenzyme A Dehydrogenase): H+ + Nicotinamide adenine dinucleotide - reduced + 3-oxo-cis,cis-7,10-hexadecadienoyl-CoA = Nicotinamide adenine dinucleotide + (3S)-3-hydroxy-cis,cis-palmito-7,10-dienoyl-CoA
- BiGG RE1525X (3-Hydroxyacyl Coenzyme A Dehydrogenase): H+ + Nicotinamide adenine dinucleotide - reduced + 3-oxo-cis,cis-7,10-hexadecadienoyl-CoA = Nicotinamide adenine dinucleotide + (3S)-3-hydroxy-cis,cis-palmito-7,10-dienoyl-CoA
